# adrenomedullin-(20-50) (rat)
Type: peptide

Targets:
AM1 receptor [Calcrl|Ramp2] (antagonist; pIC50 7.5; mouse; PMID 14609735)
AM1 receptor [Calcrl|Ramp2] (antagonist; pIC50 7.0-8.5; rat; PMID 10854696, 10342881, 10767413, 11556887)
AM1 receptor ()
AM2 receptor [Calcrl|Ramp3] (antagonist; pIC50 7.8; rat; PMID 10854696)
AM2 receptor [Calcrl|Ramp3] (antagonist; pIC50 7.3-7.4; mouse; PMID 14609735)